Pathway figure: Dysregulated immune response in the primary mediastinal B‐cell lymphoma (PMBCL) tumour microenvironment
Paper: Biology and therapy of primary mediastinal B‐cell lymphoma: current status and future directions. Charlotte Lees, et al. Br J Haematol. 2019 Apr;185(1):25-41. PMC6594147, F1
Text mining of the figure suggests these Homo sapiens genes: IL4, IL13, IL4R, TNF, JAK2, CIITA, STAT6, RELB, REL, CD58, CCR4, CD4, FOXP3, CD2, SOCS1, CCL17

Caption: Dysregulated immune response in the primary mediastinal B‐cell lymphoma (PMBCL) tumour microenvironment. Activating (red) genetic lesions/copy number gains and inactivating (blue) gene mutations in components of the JAK‐STAT signalling pathway diminish tumour immunogenicity via upregulation of programmed death ligands (PDLs) and C‐C motif chemokine ligand 17 (CCL17). Microdeletions in CD58 and mutations/structural rearrangements in class II major histocompatibility complex transactivator (CIITA) impair tumour antigenicity via downregulation of conjugate formation and major histocompatibility complex (MHC) class II, respectively. These immune escape strategies lead to T‐cell exhaustion, activation of suppressive T‐regulatory cells (Treg) and crippled immune surveillance. The impact of genetic aberrations in components of the nuclear factor kappa B (NF‐ĸB) signalling pathway on the PMBCL tumour microenvironment is not known.
